benzo(a)pyrene-7,8-dihydrodiol-9,10-epoxide-DNA
Mus musculus, Comparative Toxicogenomics Database, MeSH C043931

Interactions in context:
- benzo(a)pyrene-7,8-dihydrodiol-9,10-epoxide-DNA results in increased phosphorylation of and results in increased activity of MAPK1 protein (PMID 12213569)
- benzo(a)pyrene-7,8-dihydrodiol-9,10-epoxide-DNA results in increased phosphorylation of and results in increased activity of MAPK3 protein (PMID 12213569)
- Masoprocol inhibits the reaction [POR protein affects the reaction [Benzo(a)pyrene results in increased chemical synthesis of benzo(a)pyrene-7,8-dihydrodiol-9,10-epoxide-DNA]] (PMID 28111842)
- Phenolphthalein inhibits the reaction [POR protein affects the reaction [Benzo(a)pyrene results in increased chemical synthesis of benzo(a)pyrene-7,8-dihydrodiol-9,10-epoxide-DNA]] (PMID 28111842)
- POR protein affects the reaction [Benzo(a)pyrene results in increased chemical synthesis of benzo(a)pyrene-7,8-dihydrodiol-9,10-epoxide-DNA] (PMID 28111842)
- Resveratrol inhibits the reaction [POR protein affects the reaction [Benzo(a)pyrene results in increased chemical synthesis of benzo(a)pyrene-7,8-dihydrodiol-9,10-epoxide-DNA]] (PMID 28111842)
